Curated chemical-gene interactions, Comparative Toxicogenomics Database
Organism: Rattus norvegicus

The compound results in decreased expression of mRNA:
- Akt1, Dapk1, Deptor, Eif2ak4, Igf1r, Itpr1, Mras, Mtor, Pik3cb, Pik3cd, Pik3r3, Prkaca, Prkacb, Tp53inp2 (PMID 35137919)

The compound results in increased expression of protein:
- Atg5 (PMID 35137919)

The compound results in increased expression of mRNA:
- Rragd (PMID 35137919)

The compound results in decreased expression of protein:
- Sqstm1 (PMID 35137919)

Interactions in context:
- Chloroquine inhibits the reaction [the compound results in decreased expression of and results in increased lipidation of MAP1LC3A protein] (PMID 35137919)
- Chloroquine inhibits the reaction [the compound results in decreased expression of MAP1LC3A protein] (PMID 35137919)
- the compound results in decreased expression of and results in increased lipidation of MAP1LC3A protein (PMID 35137919)
- the compound results in increased expression of and results in increased lipidation of MAP1LC3A protein (PMID 35137919)
- Chloroquine inhibits the reaction [the compound results in decreased expression of SQSTM1 protein] (PMID 35137919)

Effects on cell and tissue processes:
- Chloroquine inhibits the reaction [the compound results in increased apoptotic process], in Brain, Cell Line, Tumor (PMID 35137919)
- the compound results in increased apoptotic process, in Brain, Cell Line, Tumor (PMID 35137919)
- [the compound results in increased autophagy] which results in increased autophagosome, in Brain, Cell Line, Tumor (PMID 35137919)
- the compound results in increased autophagy, in Brain, Cell Line, Tumor (PMID 35137919)
- Chloroquine inhibits the reaction [the compound results in decreased cell growth], in Brain, Cell Line, Tumor (PMID 35137919)
- the compound results in decreased cell growth, in Brain, Cell Line, Tumor (PMID 35137919)
- Chloroquine inhibits the reaction [the compound results in decreased cell population proliferation], in Brain, Cell Line, Tumor (PMID 35137919)
- the compound results in decreased cell population proliferation, in Brain, Cell Line, Tumor (PMID 35137919)
- Chloroquine inhibits the reaction [the compound results in decreased cellular metabolic process], in Brain, Cell Line, Tumor (PMID 35137919)
- the compound results in decreased cellular metabolic process, in Brain, Cell Line, Tumor (PMID 35137919)
- Chloroquine inhibits the reaction [the compound results in increased DNA catabolic process, endonucleolytic], in Brain, Cell Line, Tumor (PMID 35137919)
- the compound results in increased DNA catabolic process, endonucleolytic, in Brain, Cell Line, Tumor (PMID 35137919)

Compound: doramectin (MeSH C084101)
